Class: enzyme

Members:
CYP5A1: TBXAS1 (thromboxane A synthase 1)
CYP7A1: CYP7A1 (cytochrome P450 family 7 subfamily A member 1)
CYP7B1: CYP7B1 (cytochrome P450 family 7 subfamily B member 1)
CYP8A1: PTGIS (prostaglandin I2 synthase)
CYP8B1: CYP8B1 (cytochrome P450 family 8 subfamily B member 1)

Target family: CYP5, CYP7 and CYP8 families